Text mining of the figure suggests these Caenorhabditis elegans genes: let-363, sams-1, rsks-1, rab-10, drr-2, hif-1, pha-4, ire-1
Text mining of the figure suggests these Homo sapiens genes: RAB10, EIF4H, EIF4E
Text mining of the figure suggests these Mus musculus genes: tor, Rab10, Drr2, Eif4h, Eif4e

Caption: Genetic epistasis suggests that eIF4H/drr-2 acts downstream of TOR/let-363, sams-1 and rab-10 but parallel to the S6K pathway, which controls other DR mediators such as PHA-4 and HIF-1, to influence protein translation and longevity. It is not clear, however, whether other translation initiation factors (eIFs), such as eIF4E/ife-2 and eIF4G/ifg-1, act similarly as eIF4H/drr-2 to influence longevity in worms.
Paper: drr-2 encodes an eIF4H that acts downstream of TOR in diet-restriction-induced longevity of C. elegans. Tsui-Ting Ching, et al. Aging Cell. ;9(4):545-557. PMC2910166, F7
Pathway figure: drr-2 encodes an eIF4H that acts downstream of TOR in diet-restriction-induced longevity of C. elegans
